glycogenin glucosyltransferase
Rhea reaction RHEA:23360

Enzyme classification: EC 2.4.1.186, glycogenin glucosyltransferase
Equation: L-tyrosyl-[glycogenin] + UDP-alpha-D-glucose = alpha-D-glucosyl-L-tyrosyl-[glycogenin] + UDP + H(+)
Left side:
- L-tyrosyl-[glycogenin]: GENERIC:14604; reactive part L-tyrosine residue (CHEBI:46858)
- UDP-alpha-D-glucose [UDP-α-D-glucose(2−)]: CHEBI:58885; formula C15H22N2O17P2, charge -2; SMILES O=c1ccn([C@@H]2O[C@H](COP(=O)([O-])OP(=O)([O-])O[C@H]3O[C@H](CO)[C@@H](O)[C@H](O)[C@H]3O)[C@@H](O)[C@H]2O)c(=O)[nH]1
Right side:
- alpha-D-glucosyl-L-tyrosyl-[glycogenin]: GENERIC:14605; reactive part alpha-D-glucosyl-L-tyrosyl residue (CHEBI:140573)
- UDP [UDP(3−)]: CHEBI:58223; formula C9H11N2O12P2, charge -3; SMILES O=c1ccn([C@@H]2O[C@H](COP(=O)([O-])OP(=O)([O-])[O-])[C@@H](O)[C@H]2O)c(=O)[nH]1
- H(+) [hydron]: CHEBI:15378; formula H, charge 1; SMILES [H+]
Reaction SMILES (left to right): *N[C@@H](CC1=CC=C(O)C=C1)C(*)=O.O=C1C=CN([C@@H]2O[C@H](COP(=O)([O-])OP(=O)([O-])O[C@H]3O[C@H](CO)[C@@H](O)[C@H](O)[C@H]3O)[C@@H](O)[C@H]2O)C(=O)N1>>*N[C@@H](CC1=CC=C(O[C@H]2O[C@H](CO)[C@@H](O)[C@H](O)[C@H]2O)C=C1)C(*)=O.O=C1C=CN([C@@H]2O[C@H](COP(=O)([O-])OP(=O)([O-])[O-])[C@@H](O)[C@H]2O)C(=O)N1.[H+]
Status: approved, chemically balanced.
Gene Ontology function: GO:0008466 glycogenin glucosyltransferase activity
Cross-references: MetaCyc GLYCOGENIN-GLUCOSYLTRANSFERASE-RXN; KEGG R03681

Enzymes curated in Swiss-Prot (13 proteins, 10 organisms):
- Caenorhabditis elegans: gyg-1, Glycogenin-1 (H2KYQ5; experimental; PMID:24982189)
- Homo sapiens (Human): GYG2, Glycogenin-2 (O15488; physiological direction left-to-right; experimental; PMID:9346895, PMID:9857012); GYG1, Glycogenin-1 (P46976; physiological direction left-to-right; experimental; PMID:22160680, PMID:30356213)
- Neurospora crassa (strain ATCC 24698 / 74-OR23-1A / CBS 708.71 / DSM 1257 / FGSC 987): gnn, Glycogenin (V5ILS6; experimental; PMID:15680913, PMID:15811343)
- Oryctolagus cuniculus (Rabbit): GYG1, Glycogenin-1 (P13280; physiological direction left-to-right; experimental; PMID:10049511, PMID:1281472, PMID:15849187, PMID:22128147, PMID:22226635, PMID:2526735, PMID:7771798, PMID:8143846)
- Saccharomyces cerevisiae (strain ATCC 204508 / S288c) (Baker's yeast): GLG1, Glycogenin-1 (P36143; experimental; PMID:8524228); GLG2, Glycogenin-2 (P47011; curator inference; PMID:8524228)
- Cryptococcus neoformans (strain H99 / ATCC 208821 / CBS 10515 / FGSC 9487) (Cryptococcus neoformans var. grubii serotype A): GLG1, Glycogenin (J9VPM2; curator inference; PMID:38743622)
- Komagataella phaffii (strain GS115 / ATCC 20864) (Yeast) (Pichia pastoris): GLG1, Glycogenin (C4R941; by similarity)
- Mus musculus (Mouse): Gyg1, Glycogenin-1 (Q9R062; physiological direction left-to-right; by similarity)
- Rattus norvegicus (Rat): Gyg1, Glycogenin-1 (O08730; physiological direction left-to-right; by similarity)
- Saccharomyces cerevisiae (strain YJM789) (Baker's yeast): GLG2, Glycogenin-2 (A6ZQJ2; by similarity); GLG1, Glycogenin-1 (A7A018; by similarity)

Literature: PMID:2970965, PMID:7797519, PMID:12051921, PMID:9857012, PMID:2973423, PMID:4062948, PMID:3121316, PMID:7672505, PMID:24982189, PMID:809265
